INCLUSION BODY MYOPATHY WITH EARLY-ONSET PAGET DISEASE AND FRONTOTEMPORAL DEMENTIA
Organism: Homo sapiens
Source: DisGeNet, disease

Members (3):
- HNRNPA1, HNRNPA2B1, VCP